iSDY_1059: Anaplerotic Reactions
Organism: Shigella dysenteriae Sd197
7 reactions and 8 genes.

reaction | equation | compartment | EC | gene rule | PMID
Malic enzyme (NAD) | L-Malate + NAD+ -> CO2 + NADH + Pyruvate | cytosol | 1.1.1.38, 1.1.1.39 | maeA | -
Malic enzyme (NADP) | L-Malate + NADP+ -> CO2 + NADPH + Pyruvate | cytosol | 1.1.1.40 | SDY_2645 | -
Isocitrate lyase | Isocitrate -> Glyoxylate + Succinate | cytosol | 4.1.3.1 | aceA [SDY_4328] | -
Inorganic diphosphatase | H2O + Diphosphate -> H+ + 2 Phosphate | cytosol | 3.6.1.1 | surE [SDY_2943] or ppa [SDY_4462] or ppx [SDY_2691] | -
Inorganic triphosphatase | H2O + Inorganic triphosphate -> H+ + Phosphate + Diphosphate | cytosol | 3.6.1.25 | ppx [SDY_2691] or surE [SDY_2943] | -
Phosphoenolpyruvate carboxylase | CO2 + H2O + Phosphoenolpyruvate -> H+ + Oxaloacetate + Phosphate | cytosol | 4.1.1.31 | ppc [SDY_3791] | -
Phosphoenolpyruvate carboxykinase | ATP + Oxaloacetate -> ADP + CO2 + Phosphoenolpyruvate | cytosol | 4.1.1.49 | pckA [SDY_3673] | -